Target: TBC1D4
Organism: Homo sapiens
Identifier: O60343
Protein name: TBC1 domain family member 4

Regulation collected from pathway and interaction resources:
- AKT1 (RAC-alpha serine/threonine-protein kinase) inhibits TBC1D4 [InnateDB, NCI-PID, PhosphoSite, REACH, Reactome, SIGNOR, SPIKE, Wang, dbPTM, iPTMnet, phosphoELM; PMID 11994271, 12637568, 16880201, 17617058, 19252894, 20410134, 23801578, 26465605, 26822091, 15616009, 17274760, 18276765, 16083285, 16964243, 17081983, 18220336, 18669648, 18771725, 19413330, 19690332]
- AKT2 (RAC-beta serine/threonine-protein kinase) inhibits TBC1D4 [NCI-PID, Reactome, Sparser, Wang; PMID 12637568, 25280670, 33613155]
- SGK1 (Serine/threonine-protein kinase Sgk1) acts on TBC1D4 [NetworKIN, PhosphoSite, RLIMS-P, iPTMnet; PMID 17570479, 17617058]
- MYC (Myc proto-oncogene protein) activates TBC1D4 [SPIKE; PMID 17093053]
- RPS6KA1 (Ribosomal protein S6 kinase alpha-1) acts on TBC1D4 [PhosphoSite, RLIMS-P, iPTMnet; PMID 17617058]
- Signalling regulators without a cited paper, each activates TBC1D4: AKT3 [KEGG]; PRKAB1 [Wang]
- Signalling regulators without a cited paper, each acts on TBC1D4: CHEK1 [HPRD, PhosphoSite, iPTMnet, phosphoELM]; PDK1 [PhosphoSite, phosphoELM]
- AR (Androgen receptor) regulates transcription of TBC1D4 [HTRIdb; PMID 20610535]
- FOXP3 (Forkhead box protein P3) regulates transcription of TBC1D4 [HTRIdb; PMID 20554955]
- Phosphorylation at Ser318 by AKT1 [NCI-PID, PhosphoSite, Reactome; PMID 11994271, 12637568, 15616009]; SGK1 [PhosphoSite]; RPS6KA1 [PhosphoSite]
- Phosphorylation at Ser341 by RPS6KA1 [PhosphoSite, RLIMS-P; PMID 17617058]; AKT1 [PhosphoSite, Reactome]; SGK1 [PhosphoSite]
- Phosphorylation at Ser485 by CHEK1 [PhosphoSite]
- Phosphorylation at Thr568 by AKT1 [PhosphoSite]; SGK1 [PhosphoSite]; RPS6KA1 [PhosphoSite]
- Phosphorylation at Ser570 by AKT1 [NCI-PID, PhosphoSite, Reactome; PMID 11994271, 12637568, 15616009]; SGK1 [PhosphoSite]; RPS6KA1 [PhosphoSite]
- Phosphorylation at Ser588 by AKT1 [NCI-PID, PhosphoSite, Reactome, dbPTM; PMID 11994271, 12637568, 15616009, 16083285, 16964243, 17081983, 18220336, 18669648, 19413330, 19690332]; SGK1 [KEA, PhosphoSite; PMID 17570479]; CHEK1 [HPRD, PhosphoSite, phosphoELM]; RPS6KA1 [PhosphoSite]
- Phosphorylation at Thr642 by AKT1 [NCI-PID, PhosphoSite, REACH, Reactome, SIGNOR, dbPTM, phosphoELM; PMID 11994271, 12637568, 15616009, 16880201, 18771725]; SGK1 [PhosphoSite]; RPS6KA1 [PhosphoSite]; PDK1 [PhosphoSite, phosphoELM]
- Phosphorylation at Ser666 by AKT1 [PhosphoSite]; SGK1 [PhosphoSite]; RPS6KA1 [PhosphoSite]
- Phosphorylation at Ser751 by SGK1 [PhosphoSite, RLIMS-P; PMID 17617058]; AKT1 [PhosphoSite, Reactome]; RPS6KA1 [PhosphoSite]
- Binding partners, no direction known: CDK5RAP2 [HPRD, SPIKE; PMID 12421765, 17145710]; EP400 [HPRD, SPIKE; PMID 12421765]; NAV1 [HPRD, SPIKE; PMID 12421765, 17145710]; NFAT5 [HPRD, SPIKE; PMID 12421765, 17145710]; RBM12 [HPRD, SPIKE; PMID 12421765, 17145710]; RESF1 [HPRD, SPIKE; PMID 12421765, 17145710]; TASOR [HPRD, SPIKE; PMID 12421765, 17145710]; TOPBP1 [HPRD, SPIKE; PMID 12421765, 17145710]; YWHAE [HINT, IntAct; PMID 33961781, 35271311, 36931259]; YWHAG [HINT, HPRD; PMID 33961781, 35271311, 36931259, 15324660]; YWHAZ [HINT, InnateDB, IntAct, SPIKE; PMID 15161933, 33961781, 35271311]; ZMIZ1 [HPRD, SPIKE; PMID 12421765, 17145710]

Intercellular roles and location: intracellular, transmembrane